# Tecr (Very-long-chain enoyl-CoA reductase, Q9CY27), Mus musculus

Lipid metabolism enzyme curated in SwissLipids (SLP:000000437). Curated reactions: 1.

- (2E)-octadecenoyl-CoA + NADPH + H(+) => octadecanoyl-CoA + NADP(+) [RHEA:35353]